Type: protein
Organism: Homo sapiens

Curated causal relations that act on it:
1. MKNK1 (MAP kinase-interacting serine/threonine-protein kinase 1) up-regulates the activity of [this protein] by phosphorylation at Ser511 (ELYRKLGsDVFSQNV).
  Evidence (PMID 23258543; Chlorocebus aethiops, COS-7 cell; done): Constitutively active MNK1 activates and phosphorylates iPLA2γ. Thus, complement-mediated activation of iPLA(2)γ is mediated via ERK and p38 pathways, and phosphorylation of Ser-511 and/or Ser-515 plays a key role in the catalytic activity and signaling of iPLA(2)γ.

Regulated entity: PNPLA8
Identifier: Q9NP80
Protein name: Calcium-independent phospholipase A2-gamma